Reaction: Phosphate + 5'-Deoxy-5'-(methylthio)adenosine <-> Adenine + 5-Methylthio-D-ribose 1-phosphate (SABIO-RK)

Homo sapiens: S-methyl-5'-thioadenosine phosphorylase (EC 2.4.2.28), MTAP (Q13126). Source: Purification and characterization of 5'-deoxy-5'-methylthioadenosine (MTA) phosphorylase from human liver (PMID 1903946).
  - 5-Methylthio-D-ribose 1-phosphate + Adenine => 5'-Deoxy-5'-(methylthio)adenosine + Phosphate; tissue liver; pH 7, 37 °C; Km(Adenine) 2e-05 ± 2.7e-06 M, concentration(unknown compound) 4.444e-08 to 1.778e-07 M s^-1, concentration(5-Methylthio-D-ribose 1-phosphate) 0.0004 M
  - Adenine + 5-Methylthio-D-ribose 1-phosphate => Phosphate + 5'-Deoxy-5'-(methylthio)adenosine; tissue liver; pH 7, 37 °C; Km(5-Methylthio-D-ribose 1-phosphate) 2.7e-05 ± 3e-06 M, concentration(Adenine) 0.0006 M, concentration(5-Methylthio-D-ribose 1-phosphate) 0 to 0.0004 M, concentration(unknown compound) 4.444e-08 to 1.778e-07 M s^-1
  - 5'-Deoxy-5'-(methylthio)adenosine + Phosphate => Adenine + 5-Methylthio-D-ribose 1-phosphate; tissue liver; pH 7.4, 37 °C; concentration(5'-Deoxy-5'-(methylthio)adenosine) 0 to 0.0002 M, Km(5'-Deoxy-5'-(methylthio)adenosine) 1.5e-06 ± 2e-07 M
  - 5'-Deoxy-5'-(methylthio)adenosine + Phosphate => Adenine + 5-Methylthio-D-ribose 1-phosphate; tissue liver; pH 7.4, 37 °C; Km(Phosphate) 0.00058 ± 9e-05 M, concentration(5'-Deoxy-5'-(methylthio)adenosine) 5e-05 M
Homo sapiens: S-methyl-5'-thioadenosine phosphorylase (EC 2.4.2.28), LACC1 (Q8IV20). Source: FAMIN Is a Multifunctional Purine Enzyme Enabling the Purine Nucleotide Cycle (PMID 31978345).
  - Phosphate + 5'-Deoxy-5'-(methylthio)adenosine => 5-Methylthio-D-ribose 1-phosphate + Adenine
Mycobacterium smegmatis: S-methyl-5'-thioadenosine phosphorylase (EC 2.4.2.28), mtnP (A0QR54). Source: Identification and characterization of two adenosine phosphorylase activities in Mycobacterium smegmatis (PMID 21821769).
  - 5'-Deoxy-5'-(methylthio)adenosine + Phosphate => Adenine + 5-Methylthio-D-ribose 1-phosphate; rate law Michaelis-Menten; pH 7.3, 37 °C; concentration(Phosphate) 0.05 M, Km(5'-Deoxy-5'-(methylthio)adenosine) 1.6e-06 ± 2e-07 M, concentration(5'-Deoxy-5'-(methylthio)adenosine) 2e-06 to 1e-05 M
Pyrococcus furiosus: S-methyl-5'-thioadenosine phosphorylase (EC 2.4.2.28), mtnP (Q8U4Q8). Source: Methylthioadenosine phosphorylase from the archaeon Pyrococcus furiosus. Mechanism of the reaction and assignment of disulfide bonds (PMID 15606771).
  - 5'-Deoxy-5'-(methylthio)adenosine + Phosphate => 5-Methylthio-D-ribose 1-phosphate + Adenine; rate law Michaelis-Menten; recombinant; pH 7.4, 80 °C; concentration(5'-Deoxy-5'-(methylthio)adenosine) 0 to 0.001 M, concentration(Phosphate) 0.0001 to 0.01 M, Km(5'-Deoxy-5'-(methylthio)adenosine) 0.000107 ± 6.4e-06 M, concentration(unknown compound) 0.00065 mg/ml
  - Phosphate + 5'-Deoxy-5'-(methylthio)adenosine => Adenine + 5-Methylthio-D-ribose 1-phosphate; rate law Michaelis-Menten; recombinant; pH 7.4, 80 °C; concentration(Phosphate) 0 to 0.01 M, Km(Phosphate) 0.00028 ± 1.4e-05 M, concentration(unknown compound) 0.000625 mg/ml, concentration(5'-Deoxy-5'-(methylthio)adenosine) 3.67e-05 to 0.0005047 M
  - Phosphate + 5'-Deoxy-5'-(methylthio)adenosine => 5-Methylthio-D-ribose 1-phosphate + Adenine; rate law Product inhibition; recombinant; pH 7.4, 80 °C; concentration(Phosphate) 0 to 0.001 M, concentration(Adenine) 0 to 0.0001 M, Ki(Adenine) 4.73e-05 M, Ki(Adenine) 0.0001077 M, concentration(unknown compound) 0.002 mg/ml
  - 5'-Deoxy-5'-(methylthio)adenosine + Phosphate => Adenine + 5-Methylthio-D-ribose 1-phosphate; rate law Product inhibition; recombinant; pH 7.4, 80 °C; Ki(Adenine) 1.25e-05 M, concentration(unknown compound) 0.002 mg/ml, concentration(5-Methylthio-D-ribose 1-phosphate) 0 to 8e-05 M, Ki(Adenine) 3.32e-05 M, concentration(Adenine) 0 to 5e-05 M
Rattus norvegicus: S-methyl-5'-thioadenosine phosphorylase (EC 2.4.2.28).
  - 5'-Deoxy-5'-(methylthio)adenosine + Phosphate => 5-Methylthio-D-ribose 1-phosphate + Adenine; rate law Michaelis-Menten; pH 7.5, 37 °C; Km(Phosphate) 0.0006 M, concentration(unknown compound) 0.04 mg/ml, concentration(Phosphate) 0 to 0.01 M
  - Phosphate + 5'-Deoxy-5'-(methylthio)adenosine => Adenine + 5-Methylthio-D-ribose 1-phosphate; rate law Michaelis-Menten; pH 7.5, 37 °C; concentration(5'-Deoxy-5'-(methylthio)adenosine) 0 to 0.002 M, concentration(unknown compound) 0.04 mg/ml, Km(5'-Deoxy-5'-(methylthio)adenosine) 0.0003 M
Rattus norvegicus: S-methyl-5'-thioadenosine phosphorylase (EC 2.4.2.28). Source: Demonstration of 5'-methylthioadenosine phosphorylase activity in various rat tissues. Some properties of the enzyme from rat lung (PMID 415762).
  - Phosphate + 5'-Deoxy-5'-(methylthio)adenosine => Adenine + 5-Methylthio-D-ribose 1-phosphate; tissue lung; rate law Ordered Bi Bi; pH 7.4, 37 °C; concentration(5'-Deoxy-5'-(methylthio)adenosine) 0 to 8.57e-05 M, concentration(Phosphate) 0 to 0.0571 M, Km(Phosphate) 0.003 M, Kd(5'-Deoxy-5'-(methylthio)adenosine) 4e-05 M
  - 5'-Deoxy-5'-(methylthio)adenosine + Phosphate => 5-Methylthio-D-ribose 1-phosphate + Adenine; tissue lung; inhibited by Ribose 1-phosphate; rate law Uncompetitive inhibition; pH 7.4, 37 °C; concentration(5'-Deoxy-5'-(methylthio)adenosine) 0 to 0.000111 M, concentration(Ribose 1-phosphate) 0 to 0.00222 M, Ki(Ribose 1-phosphate) 0.002 M
  - Phosphate + 5'-Deoxy-5'-(methylthio)adenosine => Adenine + 5-Methylthio-D-ribose 1-phosphate; tissue lung; inhibited by Ribose 1-phosphate; rate law Uncompetitive inhibition; pH 7.4, 37 °C; concentration(Ribose 1-phosphate) 0 to 0.00222 M, concentration(Phosphate) 0 to 0.02 M, concentration(5'-Deoxy-5'-(methylthio)adenosine) 0.000111 M, Ki(Ribose 1-phosphate) 0.0016 M
  - 5'-Deoxy-5'-(methylthio)adenosine + Phosphate => Adenine + 5-Methylthio-D-ribose 1-phosphate; tissue lung; inhibited by Fructose 1-phosphate; rate law Uncompetitive inhibition; pH 7.4, 37 °C; concentration(5'-Deoxy-5'-(methylthio)adenosine) 0 to 0.000111 M, concentration(Fructose 1-phosphate) 0 to 0.0022 M, Ki(Fructose 1-phosphate) 0.0016 M
  - Phosphate + 5'-Deoxy-5'-(methylthio)adenosine => Adenine + 5-Methylthio-D-ribose 1-phosphate; tissue lung; rate law Competitive product inhibition; pH 7.4, 37 °C; concentration(5'-Deoxy-5'-(methylthio)adenosine) 0 to 0.000111 M, concentration(Adenine) 0 to 0.000143 M, Ki(Adenine) 1e-05 M
  - 5'-Deoxy-5'-(methylthio)adenosine + Phosphate => Adenine + 5-Methylthio-D-ribose 1-phosphate; tissue lung; rate law Competitive product inhibition; pH 7.4, 37 °C; Ki(Adenine) 1.06e-05 M, concentration(5'-Deoxy-5'-(methylthio)adenosine) 0.000111 M, concentration(Phosphate) 0 to 0.02 M, concentration(Adenine) 0 to 1.11e-05 M